A drug

[Properties]
* Formula: C14H12O2
* Exact mass: 212.0837
* Mol weight: 212.24

[Efficacy]
* Analgesic, Anti-inflammatory, COX inhibitor

[Targets]
* PTGS1 (COX1)
* PTGS2 (COX2)

[Pathways of the targets]
* Arachidonic acid metabolism (hsa00590)

[Class]
* Anti-inflammatory
* DG01504  Nonsteroidal anti-inflammatory drug (NSAID)
* DG01906  Anti-inflammatory drug, acetic acid derivatives
* DG01898  Anti-inflammatory drug, phenylacetic acid derivative

This drug is Felbinac (JP18/USAN/INN).
KEGG drug D01675
Also called: Dolinac (TN)

[Classification]
* Anatomical Therapeutic Chemical (ATC) classification > M MUSCULO-SKELETAL SYSTEM > M02 TOPICAL PRODUCTS FOR JOINT AND MUSCULAR PAIN > M02A TOPICAL PRODUCTS FOR JOINT AND MUSCULAR PAIN > M02AA Antiinflammatory preparations, non-steroids for topical use > M02AA08 Felbinac
* Therapeutic category of drugs in Japan > 2  Agents affecting individual organs > 26  Epidermides > 264  Analgesics, anti-itchings, astringents, anti-inflammatory agents > 2649  Others
* Classification of Japanese OTC drugs > Agents for integumentary system > 57 Analgesic, antipruritic, astringent, and anti-inflammatory remedies (incl. gel patches)
* Risk category of Japanese OTC drugs > Second-class OTC drugs > Inorganic and organic chemicals > Felbinac
* Drug groups > Anti-inflammatory > DG01504  Nonsteroidal anti-inflammatory drug (NSAID) > DG01906  Anti-inflammatory drug, acetic acid derivatives > DG01898  Anti-inflammatory drug, phenylacetic acid derivative > DG00764  Felbinac
* Drug classes > Anti-inflammatory > DG01504  Nonsteroidal anti-inflammatory drug (NSAID)
* Target-based classification of drugs > Enzymes > Oxidoreductases (EC1) > Prostaglandin synthase > PTGS1 (COX1)
* Target-based classification of drugs > Enzymes > Oxidoreductases (EC1) > Prostaglandin synthase > PTGS2 (COX2)
* Drugs listed in the Japanese Pharmacopoeia > Chemicals
* Rx-to-OTC switch list in Japan [br08314.html]

[Comment]
* Phenylacetic acid derivative
* Therapeutic category: 2649
* ATC code: M02AA08
* Chemical structure group: DG00764
* Product (DG00764): D01675<JP>

[Cross-references]
* CAS: 5728-52-9
* PubChem: 7848738
* PDB-CCD: BP4[PDBj]
* LigandBox: D01675
* NIKKAJI: J105.145H
